Text mining of the figure suggests these Homo sapiens genes: NLRP3, MYD88, TLR4

Caption: RSV alleviates ZEA-induced inflammatory response by regulating NLRP3, TLR4, and NF-κB signaling pathways
Paper: Protective and Detoxifying Effects of Resveratrol on Zearalenone-Mediated Toxicity: A Review. Qiongxia Lv, et al. Int J Mol Sci. 2024 Oct;25(20). PMC11507252, F5
Pathway figure: Protective and Detoxifying Effects of Resveratrol on Zearalenone-Mediated Toxicity: A Review
